A compound

Properties
  Formula: C15H24
  Exact mass: 204.1878
  Mol weight: 204.35

Reactions
  trans,trans-Farnesyl diphosphate <=> this compound + Diphosphate (R10004, EC 4.2.3.125)

The compound described above: alpha-Muurolene
KEGG compound C20272
Also called: (+)-alpha-Muurolene

Cross-references
  PubChem: 163312012
